IGFALS (Homo sapiens): relations recorded in Comparative Toxicogenomics Database
Pathway Commons computed the links between genes from records about chemicals. Many just mean that two genes share a chemical or a treatment in the cited papers.

IGFALS has its state changed by ABCG2 [PMID 23896426, 37660740]; ATOX1 [PMID 23896426, 32278528]; ATP7A [PMID 11350187, 14985339, 15467011, 15923132, 21336677, 23345593 and 5 more]; ATP7B [PMID 16549536, 23896426, 24368744, 24522273, 32278528]; CA1 [PMID 23720494, 23896426]; CLDN3 [PMID 23053666, 23896426]; CLDN4 [PMID 23053666, 23896426]; EGF [PMID 1502195, 23896426]; ESR1 [PMID 23896426, 31689473]; GCLC [PMID 23896426]; HSPA1B [PMID 16513158, 23896426]; IFNA1 [PMID 16005709, 23896426]; IFNA13 [PMID 16005709, 23896426]; IFNG [PMID 19306086, 23896426]; IL1A [PMID 1502195, 9278552, 23896426]; IL1B [PMID 1502195, 23896426]; IL6 [PMID 16513158, 20471814, 21333594, 23896426]; LEP [PMID 10965932, 23896426]; MCOLN1 [PMID 20864526, 23896426]; MIR182 [PMID 22045813, 23896426]; MIR183 [PMID 22045813, 23896426]; MIR96 [PMID 22045813, 23896426]; MT1A [PMID 22995156, 23896426]; MT2A [PMID 20303360, 21328412, 23896426]; MTHFR [PMID 23896426, 24583748].
IGFALS has its state changed by NBDY [PMID 23720494, 23896426]; NGB [PMID 19154338, 23896426]; PPCDC [PMID 23720494, 23896426]; PSEN1 [PMID 21239495, 23896426]; SCO1 [PMID 21563821, 23896426]; SCO2 [PMID 21563821, 23345593, 23896426]; SELENBP1 [PMID 23720494, 23896426]; SLC11A2 [PMID 12388109, 19306086, 22562489, 23896426, 28904291]; SLC30A1 [PMID 18615482, 23896426]; SLC30A2 [PMID 17065149, 17126599, 17349999, 19494234, 19496757, 23896426]; SLC30A3 [PMID 17349999, 23896426]; SLC30A5 [PMID 17234632, 23896426]; SLC30A8 [PMID 16984975, 23896426]; SLC31A1 [PMID 23896426, 25594011, 32278528]; SLC31A2 [PMID 23896426, 24522273]; SLC39A1 [PMID 11301334, 12888280, 14525987, 15322118, 17126599, 23896426 and 1 more]; SLC39A14 [PMID 23896426, 28904291]; SLC39A4 [PMID 12801924, 14709598, 15322118, 17126599, 17202136, 23896426]; SLC39A6 [PMID 12839489, 17126599, 18272141, 23896426]; SLC39A8 [PMID 18390834, 22345571, 23896426, 26102734, 34822840]; SLC47A1 [PMID 23896426, 27871888]; SLC47A2 [PMID 23896426, 27871888]; SLC8A1 [PMID 10329968, 23896426]; SMIM1 [PMID 23720494, 23896426]; TNF [PMID 7532385, 16513158, 19306086, 22345571, 23896426].
IGFALS has its state changed by TRPM7 [PMID 23896426, 30770447, 32080757]; TRPV5 [PMID 23896426, 23968883]; TRPV6 [PMID 21146870, 23896426, 23968883].
IGFALS is affected by 17alpha-ethynylestradiol [PMID 10843175, 15817916]; 17beta-estradiol [PMID 10843175]; 2,4,6-tribromophenol [PMID 31675489]; 3,3',5,5'-tetrabromobisphenol A [PMID 31675489]; Copper; Resveratrol [PMID 23557933]; Zinc deficiency; aflatoxin B1 [PMID 21641981, 22100608, 27153756]; amiodarone [PMID 19774075]; benzo[a]pyrene [PMID 19770486, 22228805, 22300585, 22316170, 27901495, 30157460]; bisphenol A [PMID 31601247]; cadmium atom; copper(II) sulfate [PMID 19549813]; cyclosporin A [PMID 27989131]; nickel atom; obeticholic acid [PMID 27939613]; sodium arsenite [PMID 29301061, 29361514, 36209798, 37682722]; triclosan [PMID 30510588]; urethane [PMID 28818685]; valproic acid [PMID 29154799].